# Nuclear factor NF-kappa-B p105 subunit with GDP and P (Nuclear factor NF-kappa-B p105 subunit, NFKB1, UniProt P19838)

Organism: Homo sapiens
Cofactors: Guanosine diphosphate, Phosphate ion

## Function
NF-kappa-B is a pleiotropic transcription factor present in almost all cell types and is the endpoint of a series of signal transduction events that are initiated by a vast array of stimuli related to many biological processes such as inflammation, immunity, differentiation, cell growth, tumorigenesis and apoptosis. NF-kappa-B is a homo- or heterodimeric complex formed by the Rel-like domain-containing proteins RELA/p65, RELB, NFKB1/p105, NFKB1/p50, REL and NFKB2/p52 and the heterodimeric p65-p50 complex appears to be most abundant one. The dimers bind at kappa-B sites in the DNA of their target genes and the individual dimers have distinct preferences for different kappa-B sites that they can bind with distinguishable affinity and specificity. Different dimer combinations act as transcriptional activators or repressors, respectively. NF-kappa-B is controlled by various mechanisms of post-translational modification and subcellular compartmentalization as well as by interactions with other cofactors or corepressors. NF-kappa-B complexes are held in the cytoplasm in an inactive state complexed with members of the NF-kappa-B inhibitor (I-kappa-B) family. In a conventional activation pathway, I-kappa-B is phosphorylated by I-kappa-B kinases (IKKs) in response to different activators, subsequently degraded thus liberating the active NF-kappa-B complex which translocates to the nucleus. NF-kappa-B heterodimeric p65-p50 and RelB-p50 complexes are transcriptional activators. The NF-kappa-B p50-p50 homodimer is a transcriptional repressor, but can act as a transcriptional activator when associated with BCL3. NFKB1 appears to have dual functions such as cytoplasmic retention of attached NF-kappa-B proteins by p105 and generation of p50 by a cotranslational processing. The proteasome-mediated process ensures the production of both p50 and p105 and preserves their independent function, although processing of NFKB1/p105 also appears to occur post-translationally. p50 binds to the kappa-B consensus sequence 5'-GGRNNYYCC-3', located in the enhancer region of genes involved in immune response and acute phase reactions. In a complex with MAP3K8, NFKB1/p105 represses MAP3K8-induced MAPK signaling; active MAP3K8 is released by proteasome-dependent degradation of NFKB1/p105.

## Regulation
Protein kinase C complex activates (+) Nuclear factor NF-kappa-B p105 subunit with GDP and P
Nuclear factor NF-kappa-B p105 subunit with GDP and P activates (+) GTPase HRas with GTP
Calcium activates (+) Nuclear factor NF-kappa-B p105 subunit with GDP and P